Type: peptide

Targets:
1. CXCR4 [CXCR4] (agonist, selective; human)
2. CXCR4 [CXCR4] (agonist; human)

Ligand: X4-HIV-1 gp120